Serum response factor (SRF, UniProt P11831)

Organism: Homo sapiens

Regulation:
Rho activates (+) Serum response factor
Casein kinase II subunit alpha activates (+) Serum response factor
Serum response factor activates (+) [Homeodomain-only protein:Serum response factor]
Homeodomain-only protein activates (+) [Homeodomain-only protein:Serum response factor]
Serum response factor activates (+) [Serum response factor:Transcription factor GATA-4:Homeobox protein Nkx-2.5]
Transcription factor GATA-4 activates (+) [Serum response factor:Transcription factor GATA-4:Homeobox protein Nkx-2.5]
Homeobox protein Nkx-2.5 activates (+) [Serum response factor:Transcription factor GATA-4:Homeobox protein Nkx-2.5]
[Serum response factor:Transcription factor GATA-4:Homeobox protein Nkx-2.5] activates (+) [Serum response factor:Transcription factor GATA-4:Homeobox protein Nkx-2.5]

Function:
SRF is a transcription factor that binds to the serum response element (SRE), a short sequence of dyad symmetry located 300 bp to the 5' of the site of transcription initiation of some genes (such as FOS). Required for cardiac differentiation and maturation.